D-glycero-D-manno-heptose 7-phosphate biosynthesis in Haemophilus influenzae (strain ATCC 51907 / DSM 11121 / KW20 / Rd)

Class: Carbohydrate biosynthesis

Sub-pathway: D-glycero-alpha-D-manno-heptose 7-phosphate and D-glycero-beta-D-manno-heptose 7-phosphate from sedoheptulose 7-phosphate
Step 1 of 1: Phosphoheptose isomerase, gene gmhA (HI_1181), UniProt P45093, EC 5.3.1.28
  2 D-sedoheptulose 7-phosphate = D-glycero-alpha-D-manno-heptose 7-phosphate + D-glycero-beta-D-manno-heptose 7-phosphate [RHEA:27489]
  Cofactors: Zn(2+)
  Location: Cytoplasm
  Function: Catalyzes the isomerization of sedoheptulose 7-phosphate in D-glycero-D-manno-heptose 7-phosphate.
  Evidence for the pathway: by sequence model
